A drug

Efficacy
Hemostatic (local)

Name of this drug: Purified gelatin (JP18)
KEGG drug D06426

Classification
Anatomical Therapeutic Chemical (ATC) classification > B BLOOD AND BLOOD FORMING ORGANS > B05 BLOOD SUBSTITUTES AND PERFUSION SOLUTIONS > B05A BLOOD AND RELATED PRODUCTS > B05AA Blood substitutes and plasma protein fractions > B05AA06 Gelatin agents
Drugs listed in the Japanese Pharmacopoeia > Chemicals

Comment
ATC code: B05AA06
Chemical structure group: DG00181
Product (DG00181): D00115<JP>

Cross-references
PubChem: 47208082
